Pathway figure: The H‐Exo–mediated functional signaling pathway in neurons
Paper: Targeting the ARRDC3–DRP1 Axis via hUMSC‐Derived Exosomal CRYAB for Neuroprotection in Cerebral Ischemia/Reperfusion Injury. Rong ji, et al. Adv Healthc Mater. 2026 Jan 19;15(14). PMC13068360, F1
Text mining of the figure suggests these Homo sapiens genes: CRYAB, ARRDC3, GPX4
Text mining of the figure suggests these Mus musculus genes: Cryab, Arrdc3, Gpx4

Caption: Schematic illustration of the H‐Exo–mediated functional signaling pathway in neurons. This schematic was created with BioRender.com
